Equation: cis-2-chloro-4-carboxymethylenebut-2-en-1,4-olide = trans-2-chloro-4-carboxymethylenebut-2-en-1,4-olide
Participants:
- cis-2-chloro-4-carboxymethylenebut-2-en-1,4-olide [cis-2-chloro-4-carboxylatomethylenebut-2-en-1,4-olide]: CHEBI:57681; formula C6H2ClO4, charge -1; SMILES O=C([O-])/C=C1\C=C(Cl)C(=O)O1
- trans-2-chloro-4-carboxymethylenebut-2-en-1,4-olide [trans-2-chloro-4-carboxylatomethylenebut-2-en-1,4-olide(1−)]: CHEBI:57891; formula C6H2ClO4, charge -1; SMILES O=C([O-])/C=C1/C=C(Cl)C(=O)O1
Reaction SMILES (left to right): O=C([O-])/C=C1\C=C(Cl)C(=O)O1>>O=C([O-])/C=C1/C=C(Cl)C(=O)O1
Status: approved, chemically balanced.

Enzyme classification: EC 5.2.1.10, 2-chloro-4-carboxymethylenebut-2-en-1,4-olide isomerase
Gene Ontology function: GO:0047466 2-chloro-4-carboxymethylenebut-2-en-1,4-olide isomerase activity
Cross-references: MetaCyc 5.2.1.10-RXN; KEGG R04576
Comment: Published in: Schwien, U., Schmidt, E., Knackmuss, H.-J. and Reinecke, W. Degradation of chlorosubstituted aromatic-compounds by Pseudomonas sp. strain-B13 - fate of 3,5-dichlorocatechol. Arch. Microbiol. 150 (1988) 78–84.
Rhea entry RHEA:10924.
